Curated chemical-gene interactions, Comparative Toxicogenomics Database
Organism: Oncorhynchus mykiss

Effects on cell and tissue processes:
- the compound results in increased cell death, in Gonads, Cell Line (PMID 22718253)
- the compound results in decreased cell growth, in Gonads, Cell Line (PMID 22718253)
- the compound results in increased reactive oxygen species biosynthetic process, in Gonads, Cell Line (PMID 22718253)

Compound: Fluoxetine (MeSH D005473)
